Organism: Homo sapiens
Category: Drug Action

## Proteins
Prostaglandin D2 receptor (PTGDR, Q13258); Intermediate conductance calcium-activated potassium channel protein 4 (KCNN4, O15554); Prostacyclin receptor (PTGIR, P43119); P2Y purinoceptor 12 (P2RY12, Q9H244); Adenylate cyclase

## Genes in the diagram
ADCY10

## Compounds and other labels in the diagram
Activation; Adenosine diphosphate; Calcium; Magnesium; Potassium; Prostaglandin D2; Protein; Treprostinil

## Summary
Treprostinil is a stable tricyclic analogue of prostacyclin, it promotes vasodilation and inhibition of platelet aggregation. Treprostinil is administered either subcutaneously, orally or through inhalation used to treat pulmonary arterial hypertension as it acts as an anti-thrombotic agent and potent vasodilator. The drug binds and activates prostacyclin, prostaglandin D2 and P2Y purinoceptor 12 receptors that lead to activation and increased formation of cAMP levels. These elevated cAMP concentrations cause the efflux of calcium and calcium-activated potassium channels leading to cell hyperpolarization. Leading to the inhibition of platelet aggregation and vasodilation of the blood vessels. Treprostinil is metabolized by the liver by CYP2C8 and CYP2C into other metabolites that are excreted in urine.

## References
PMID 28399721, PMID 33156922, PMID 31403254, PMID 11196645, PMID 11104774, PMID 11502873, PMID 11423534, PMID 11932268, PMID 12609998, PMID 11230166, PMID 14702039

Pathway: Treprostinil Action Pathway (SMP0126517, PW128116)